ESAM mutation
KEGG variant 90952v1, Homo sapiens
Type: Loss of function
Gene: ESAM  endothelial cell-selective adhesion molecule precursor

Variations:
  mutations; OmimVar: 614281

Networks:
  IgSF CAM signaling (nt06546)

Diseases:
  Neurodevelopmental disorder with intracranial hemorrhage, seizures, and spasticity (H02988)

References:
  Lecca M et al. Bi-allelic variants in the ESAM tight-junction gene cause a neurodevelopmental disorder associated with fetal intracranial hemorrhage. Am J Hum Genet 110:681-690 (2023) doi:10.1016/j.ajhg.2023.03.005
